Organism: Homo sapiens

Complexes listed under this subunit:
[this subunit] x8 [PDB; PDB:2orv, PDB:1w4r, PDB:2wvj, PDB:1xbt]

Subunit: TK1